Class: enzyme

Ligands:
NE21650 (inhibitor, inhibition; pIC50 4.2; human; PMID 11785983)

Target: isopentenyl-diphosphate Δ-isomerase 1
Family: Lanosterol biosynthesis pathway
Genes: human IDI1; mouse Idi1; rat Idi1